Reaction: Oxaloacetate + L-Kynurenine <-> L-Aspartate + 4-(2-Aminophenyl)-2,4-dioxobutanoate (SABIO-RK)

Homo sapiens: kynurenine---oxoglutarate transaminase (EC 2.6.1.7), AADAT (Q8N5Z0). Source: Substrate specificity and structure of human aminoadipate aminotransferase/kynurenine aminotransferase II (PMID 18620547).
  - Oxaloacetate + L-Kynurenine => 4-(2-Aminophenyl)-2,4-dioxobutanoate + L-Aspartate; cofactor Pyridoxal phosphate; rate law Michaelis-Menten; recombinant; pH 7.4, 37 °C; Km(Oxaloacetate) 0.0168 ± 0.0124 M, concentration(Oxaloacetate) 0.00047 to 0.06 M, concentration(L-Kynurenine) 0.01 M, kcat/Km(Oxaloacetate) 93.33 M^-1 s^-1, concentration(Pyridoxal phosphate) 4e-05 M, kcat 1.565 ± 0.86 s^-1, concentration(unknown compound) 0.04 mg/ml
Rattus norvegicus: kynurenine---oxoglutarate transaminase (EC 2.6.1.7), Aadat (Q64602). Source: Purification, characterization and identification of rat liver mitochondrial kynurenine aminotransferase with alpha-aminoadipate aminotransferase (PMID 6830814).
  - L-Kynurenine + Oxaloacetate => 4-(2-Aminophenyl)-2,4-dioxobutanoate + L-Aspartate; tissue liver; cofactor Pyridoxal phosphate; rate law Michaelis-Menten; pH 6.5, 37 °C; concentration(L-Kynurenine) 0.001 M, concentration(Pyridoxal phosphate) 5e-05 M, Km(Oxaloacetate) 0.00063 ± 4e-05 M